cse1l (ZFIN:ZDB-GENE-990603-1)
GO-CAM causal activity model. Organism: Danio rerio.

Annotated activities:
- cse1l acts causally upstream of or within body fluid secretion [mutant phenotype: PMID 20933420]
- cse1l has protein binding [physical interaction: PMID 20933420]